Reaction: H(+) + Protein disulfide + NADPH = NADP(+) + Protein dithiol
Mass and charge balanced.
Compounds:
- H(+) (MNXM1; mnx:PROTON), H, charge 1, SMILES [H+]
- Protein disulfide (MNXM727363; keggC:C02582), C7H9N3O3S2*2, charge 0, SMILES [*]NC(=O)[C@H]1CSSC[C@@H](NC([*])=O)C(=O)N1
- NADPH (MNXM738702; chebi:57783), C21H26N7O17P3, charge -4, SMILES NC(=O)C1=CN([C@@H]2O[C@H](COP(=O)([O-])OP(=O)([O-])OC[C@H]3O[C@@H](N4C=NC5=C4N=CN=C5N)[C@H](OP(=O)([O-])[O-])[C@@H]3O)[C@@H](O)[C@H]2O)C=CC1
- NADP(+) (MNXM5; chebi:58349), C21H25N7O17P3, charge -3, SMILES NC(=O)C1=CC=C[N+]([C@@H]2O[C@H](COP(=O)([O-])OP(=O)([O-])OC[C@H]3O[C@@H](N4C=NC5=C4N=CN=C5N)[C@H](OP(=O)([O-])[O-])[C@@H]3O)[C@@H](O)[C@H]2O)=C1
- Protein dithiol (MNXM727373; keggC:C02315), C7H11N3O3S2*2, charge 0, SMILES [*]NC(=O)[C@@H](CS)NC(=O)[C@@H](CS)NC([*])=O

The same reaction in each source database:
- KEGG: Protein dithiol + NADP+ <=> Protein disulfide + NADPH + H+
- ModelSEED: NADP + Protein dithiol = NADPH + H+ + Protein disulfide

Names: protein-dithiol:NADP+ oxidoreductase; NADPH:protein-disulfide oxidoreductase; R03914; protein-disulfide reductase
EC numbers: 1.8.1.8 (protein-disulfide reductase)
Source identifiers: KEGG R03914, ModelSEED rxn06526
MetaNetX MNXR108523
